# conserved hypothetical protein (PA5433)

Organism: Pseudomonas aeruginosa PAO1
Location: Unknown
Specific function: N-acetyltransferase activity